A KEGG ortholog group

This ortholog is trophoblast glycoprotein.
KEGG ortholog K29047
Symbol: TPBG, WAIF1

## Genes in model organisms
* Homo sapiens (human): TPBG
* Drosophila melanogaster (fruit fly): CG6959
* Rattus norvegicus (rat): Tpbg
